Complex: Cyclin E1-CDK2 complex
Organism: Homo sapiens
Complex Portal accession: CPX-2015
Assembly: Heterodimer

Cyclin-dependent protein kinase complex. Required for G1 to S phase transition of the mitotic cell cycle. Hyper-phosphorylation of Rb proteins by cyclin E:CDK2 complexes leads to their inactivation which allows transcription of E2F-controlled genes such as cyclin E1 itself. Additional substrates include the p27 cell cycle inhibitor and the NPAT/p220 transcription factor Complex formation enables substrate binding to the kinase.

Gene Ontology: cyclin E1-CDK2 complex (GO:0097134); G1/S transition of mitotic cell cycle (GO:0000082); cyclin-dependent protein serine/threonine kinase activity (GO:0004693)

Components:
CCNE1 (G1/S-specific cyclin-E1, UniProt P24864), 1 copy
CDK2 (Cyclin-dependent kinase 2, UniProt P24941), 1 copy

EC: 2.7.11.22
Reactome: R-HSA-8848421
PDB structures: 1w98
ChEMBL targets: CHEMBL1907605
Evidence: physical interaction evidence used in manual assertion (ECO:0000353); intact:EBI-519628
References: PMID 15838514